A KEGG reference pathway (all organisms)

Reaction sequence 1
Step 1: Daidzein => Formononetin. Reaction R06564: Daidzein + S-Adenosyl-L-methionine <=> Formononetin + S-Adenosyl-L-homocysteine [EC 2.1.1.46, 2.1.1.212]. Catalysed by 2,7,4'-trihydroxyisoflavanone 4'-O-methyltransferase / isoflavone 4'-O-methyltransferase (HI4OMT, K13259).
Step 2: Formononetin => 2'-Hydroxyformononetin. Reaction R06560: Formononetin + [Reduced NADPH---hemoprotein reductase] + Oxygen <=> 2'-Hydroxyformononetin + [Oxidized NADPH---hemoprotein reductase] + H2O [EC 1.14.14.89, 1.14.14.90]. Catalysed by isoflavone/4'-methoxyisoflavone 2'-hydroxylase (CYP81E, K13260).
Step 3: 2'-Hydroxyformononetin => (-)-Vestitone. Reaction R06562: 2'-Hydroxyformononetin + NADPH + H+ <=> (-)-Vestitone + NADP+ [EC 1.3.1.45]. Catalysed by 2'-hydroxyisoflavone reductase (IFR, K05281).
Step 4: (-)-Vestitone => 7,2'-Dihydroxy-4'-methoxy-isoflavanol. Reaction R07737: (-)-Vestitone + NADPH + H+ <=> 7,2'-Dihydroxy-4'-methoxy-isoflavanol + NADP+ [EC 1.1.1.348]. Catalysed by vestitone reductase (VR, K13265).
Step 5: 7,2'-Dihydroxy-4'-methoxy-isoflavanol => Medicarpin. Reaction R07738: 7,2'-Dihydroxy-4'-methoxy-isoflavanol <=> Medicarpin + H2O [EC 4.2.1.139]. Catalysed by pterocarpan synthase (PTS, K25075).

Reaction sequence 2
Step 1: Liquiritigenin => 2,7,4'-Trihydroxyisoflavanone. Reaction R07777: Liquiritigenin + Oxygen + [Reduced NADPH---hemoprotein reductase] <=> 2,7,4'-Trihydroxyisoflavanone + H2O + [Oxidized NADPH---hemoprotein reductase] [EC 1.14.14.87]. Catalysed by 2-hydroxyisoflavanone synthase (CYP93C, K13257).
Step 2: 2,7,4'-Trihydroxyisoflavanone => Daidzein. Reaction R07317: 2,7,4'-Trihydroxyisoflavanone <=> Daidzein + H2O [EC 4.2.1.105]. Catalysed by 2-hydroxyisoflavanone dehydratase (HIDH, K13258).
Step 3: New starting compound: Naringenin => 2-Hydroxy-2,3-dihydrogenistein. Reaction R07778: Naringenin + Oxygen + [Reduced NADPH---hemoprotein reductase] <=> 2-Hydroxy-2,3-dihydrogenistein + H2O + [Oxidized NADPH---hemoprotein reductase] [EC 1.14.14.87]. Catalysed by 2-hydroxyisoflavanone synthase (CYP93C, K13257).
Step 4: 2-Hydroxy-2,3-dihydrogenistein => Genistein. Reaction R06793: 2-Hydroxy-2,3-dihydrogenistein <=> Genistein + H2O [EC 4.2.1.105]. Catalysed by 2-hydroxyisoflavanone dehydratase (HIDH, K13258).

Further reactions
  Daidzein => 2'-Hydroxydaidzein. Reaction R06606: Daidzein + [Reduced NADPH---hemoprotein reductase] + Oxygen <=> 2'-Hydroxydaidzein + [Oxidized NADPH---hemoprotein reductase] + H2O [EC 1.14.14.90]. Catalysed by isoflavone/4'-methoxyisoflavone 2'-hydroxylase (CYP81E, K13260).
  2'-Hydroxydaidzein => 2'-Hydroxydihydrodaidzein. Reaction R03962: 2'-Hydroxydihydrodaidzein + NADP+ <=> 2'-Hydroxydaidzein + NADPH + H+ [EC 1.3.1.51]. Enzyme: 2'-hydroxydaidzein reductase.
  2'-Hydroxydihydrodaidzein => 3,9-Dihydroxypterocarpan. Reaction R07728: 2'-Hydroxydihydrodaidzein + NADPH + H+ <=> 3,9-Dihydroxypterocarpan + NADP+ + H2O.
  3,9-Dihydroxypterocarpan => 3,6,9-Trihydroxypterocarpan. Reaction R03452: 3,9-Dihydroxypterocarpan + [Reduced NADPH---hemoprotein reductase] + Oxygen <=> 3,6,9-Trihydroxypterocarpan + [Oxidized NADPH---hemoprotein reductase] + H2O [EC 1.14.14.93]. Catalysed by 3,9-dihydroxypterocarpan 6a-monooxygenase (CYP93A1, K13261).
  3,6,9-Trihydroxypterocarpan => Glyceocarpin. Reaction R07271: Dimethylallyl diphosphate + 3,6,9-Trihydroxypterocarpan <=> Diphosphate + Glyceocarpin [EC 2.5.1.36]. Enzyme: trihydroxypterocarpan dimethylallyltransferase.
  Glyceocarpin => (-)-Glyceollin II. Reaction R07195: Glyceocarpin + [Reduced NADPH---hemoprotein reductase] + Oxygen <=> (-)-Glyceollin II + [Oxidized NADPH---hemoprotein reductase] + 2 H2O [EC 1.14.14.135]. Enzyme: glyceollin synthase.
  Glyceocarpin => Glyceollin III. Reaction R07196: Glyceocarpin + [Reduced NADPH---hemoprotein reductase] + Oxygen <=> Glyceollin III + [Oxidized NADPH---hemoprotein reductase] + 2 H2O [EC 1.14.14.135]. Enzyme: glyceollin synthase.
  3,6,9-Trihydroxypterocarpan => 4-Glyceollidin. Reaction R07272: Dimethylallyl diphosphate + 3,6,9-Trihydroxypterocarpan <=> Diphosphate + 4-Glyceollidin [EC 2.5.1.36]. Enzyme: trihydroxypterocarpan dimethylallyltransferase.
  4-Glyceollidin => (-)-Glyceollin I. Reaction R07197: 4-Glyceollidin + [Reduced NADPH---hemoprotein reductase] + Oxygen <=> (-)-Glyceollin I + [Oxidized NADPH---hemoprotein reductase] + 2 H2O [EC 1.14.14.135]. Enzyme: glyceollin synthase.
  Daidzein => Daidzin. Reaction R07720: Daidzein + UDP-glucose <=> Daidzin + UDP [EC 2.4.1.170]. Catalysed by isoflavone 7-O-glucosyltransferase (IF7GT, K13263).
  Daidzin => Malonyldaidzin. Reaction R07721: Daidzin + Malonyl-CoA <=> Malonyldaidzin + CoA [EC 2.3.1.115]. Catalysed by isoflavone 7-O-glucoside-6''-O-malonyltransferase (IF7MAT, K13264).
  Daidzein => Isoformononetin. Reaction R07724: Daidzein + S-Adenosyl-L-methionine <=> Isoformononetin + S-Adenosyl-L-homocysteine [EC 2.1.1.150]. Catalysed by isoflavone-7-O-methyltransferase (K13262).
  Reaction R07725: Daidzein <=> Anhydroglycinol.
  Reaction R07726: Anhydroglycinol <=> Coumestrol.
  Formononetin => Calycosin. Reaction R03006: Formononetin + [Reduced NADPH---hemoprotein reductase] + Oxygen <=> Calycosin + [Oxidized NADPH---hemoprotein reductase] + H2O [EC 1.14.14.88]. Catalysed by isoflavone 3'-hydroxylase (CYP81E9, K22932).
  Reaction R07744: Calycosin <=> Rotenone.
  Calycosin => Pseudobaptigenin. Reaction R07745: Calycosin + [Reduced NADPH---hemoprotein reductase] + Oxygen <=> Pseudobaptigenin + [Oxidized NADPH---hemoprotein reductase] + 2 H2O [EC 1.14.19.63]. Enzyme: 1.14.21.9 Transferred to.
  Pseudobaptigenin => 2',7-Dihydroxy-4',5'-methylenedioxyisoflavone. Reaction R07746: Pseudobaptigenin + [Reduced NADPH---hemoprotein reductase] + Oxygen <=> 2',7-Dihydroxy-4',5'-methylenedioxyisoflavone + [Oxidized NADPH---hemoprotein reductase] + H2O [EC 1.14.14.90]. Catalysed by isoflavone/4'-methoxyisoflavone 2'-hydroxylase (CYP81E, K13260).
  2',7-Dihydroxy-4',5'-methylenedioxyisoflavone => (+)-Sophorol. Reaction R07747: 2',7-Dihydroxy-4',5'-methylenedioxyisoflavone + NADPH + H+ <=> (+)-Sophorol + NADP+ [EC 1.3.1.45]. Catalysed by 2'-hydroxyisoflavone reductase (IFR, K05281).
  (+)-Sophorol => (+)-Maackiain. Reaction R07748: (+)-Sophorol + NADPH + H+ <=> (+)-Maackiain + NADP+ + H2O.
  Reaction R07749: (+)-Maackiain <=> (+)-6a-Hydroxymaackiain.
  (+)-6a-Hydroxymaackiain => Pisatin. Reaction R07750: (+)-6a-Hydroxymaackiain + S-Adenosyl-L-methionine <=> Pisatin + S-Adenosyl-L-homocysteine [EC 2.1.1.270]. Catalysed by (+)-6a-hydroxymaackiain 3-O-methyltransferase (HMM, K21513).
  2',7-Dihydroxy-4',5'-methylenedioxyisoflavone => (-)-Sophorol. Reaction R07751: 2',7-Dihydroxy-4',5'-methylenedioxyisoflavone + NADPH + H+ <=> (-)-Sophorol + NADP+ [EC 1.3.1.45]. Catalysed by 2'-hydroxyisoflavone reductase (IFR, K05281).
  (-)-Sophorol => (-)-Maackiain. Reaction R07752: (-)-Sophorol + NADPH + H+ <=> (-)-Maackiain + NADP+ + H2O.
  (-)-Maackiain => Trifolirhizin. Reaction R07753: (-)-Maackiain + UDP-glucose <=> Trifolirhizin + UDP [EC 2.4.1.170]. Catalysed by isoflavone 7-O-glucosyltransferase (IF7GT, K13263).
  Trifolirhizin => (-)-Maackiain-3-O-glucosyl-6''-O-malonate. Reaction R07754: Trifolirhizin + Malonyl-CoA <=> (-)-Maackiain-3-O-glucosyl-6''-O-malonate + CoA [EC 2.3.1.115]. Catalysed by isoflavone 7-O-glucoside-6''-O-malonyltransferase (IF7MAT, K13264).
  Reaction R07755: (-)-Maackiain-3-O-glucosyl-6''-O-malonate <=> Trifolirhizin.
  Reaction R07756: Trifolirhizin <=> (-)-Maackiain.
  Formononetin => Ononin. Reaction R07729: Formononetin + UDP-glucose <=> Ononin + UDP [EC 2.4.1.170]. Catalysed by isoflavone 7-O-glucosyltransferase (IF7GT, K13263).
  Ononin => Formononetin 7-O-(6-O-malonyl-beta-D-glucoside). Reaction R07731: Ononin + Malonyl-CoA <=> Formononetin 7-O-(6-O-malonyl-beta-D-glucoside) + CoA [EC 2.3.1.115]. Catalysed by isoflavone 7-O-glucoside-6''-O-malonyltransferase (IF7MAT, K13264).
  Reaction R07732: Formononetin 7-O-(6-O-malonyl-beta-D-glucoside) <=> Ononin.
  Reaction R07733: Ononin <=> Formononetin.
  Reaction R07735: 2'-Hydroxyformononetin <=> 7-Hydroxy-2',4',5'-trimethoxyisoflavone.
  Reaction R07736: 7-Hydroxy-2',4',5'-trimethoxyisoflavone <=> 9-Demethylmunduserone.
  Medicarpin => (-)-Vestitol. Reaction R07739: Medicarpin + NADPH + H+ <=> (-)-Vestitol + NADP+ [EC 1.23.1.-]. Catalysed by pterocarpan reductase (PTR, K13266).
  Medicarpin => (-)-Medicocarpin. Reaction R07740: Medicarpin + UDP-glucose <=> (-)-Medicocarpin + UDP [EC 2.4.1.170]. Catalysed by isoflavone 7-O-glucosyltransferase (IF7GT, K13263).
  (-)-Medicocarpin => Medicarpin 3-O-glucoside-6'-malonate. Reaction R07741: (-)-Medicocarpin + Malonyl-CoA <=> Medicarpin 3-O-glucoside-6'-malonate + CoA [EC 2.3.1.115]. Catalysed by isoflavone 7-O-glucoside-6''-O-malonyltransferase (IF7MAT, K13264).
  Reaction R07742: Medicarpin 3-O-glucoside-6'-malonate <=> (-)-Medicocarpin.
  Reaction R07743: (-)-Medicocarpin <=> Medicarpin.
  Liquiritigenin => 6,7,4'-Trihydroxyflavanone. Reaction R07711: Liquiritigenin + NADPH + H+ + Oxygen <=> 6,7,4'-Trihydroxyflavanone + NADP+ + H2O [EC 1.14.13.-]. Catalysed by flavonoid 6-hydroxylase (CYP71D9, F6H, K13267).
  6,7,4'-Trihydroxyflavanone => 2,6,7,4'-Tetrahydroxyisoflavanone. Reaction R07715: 6,7,4'-Trihydroxyflavanone + Oxygen + [Reduced NADPH---hemoprotein reductase] <=> 2,6,7,4'-Tetrahydroxyisoflavanone + H2O + [Oxidized NADPH---hemoprotein reductase] [EC 1.14.14.87]. Catalysed by 2-hydroxyisoflavanone synthase (CYP93C, K13257).
  Reaction R07716: 2,6,7,4'-Tetrahydroxyisoflavanone <=> 4',6,7-Trihydroxyisoflavone.
  Reaction R07717: 4',6,7-Trihydroxyisoflavone <=> Glycitein.
  Glycitein => Glycitin. Reaction R07718: Glycitein + UDP-glucose <=> Glycitin + UDP [EC 2.4.1.170]. Catalysed by isoflavone 7-O-glucosyltransferase (IF7GT, K13263).
  Glycitin => Malonylglycitin. Reaction R07719: Glycitin + Malonyl-CoA <=> Malonylglycitin + CoA [EC 2.3.1.115]. Catalysed by isoflavone 7-O-glucoside-6''-O-malonyltransferase (IF7MAT, K13264).
  Liquiritigenin => 7,4'-Dihydroxyflavone. Reaction R07712: Liquiritigenin + 2-Oxoglutarate + Oxygen <=> 7,4'-Dihydroxyflavone + Succinate + CO2 + H2O [EC 1.14.20.5]. Catalysed by flavone synthase I (FNSI, K13077).
  Liquiritigenin => 7,4'-Dihydroxyflavone. Reaction R12277: Liquiritigenin + [Reduced NADPH---hemoprotein reductase] + Oxygen <=> 7,4'-Dihydroxyflavone + [Oxidized NADPH---hemoprotein reductase] + 2 H2O [EC 1.14.19.76]. Catalysed by flavone synthase II (CYP93B2_16, K23179).
  2,7,4'-Trihydroxyisoflavanone => 2,7-Dihydroxy-4'-methoxyisoflavanone. Reaction R07722: S-Adenosyl-L-methionine + 2,7,4'-Trihydroxyisoflavanone <=> S-Adenosyl-L-homocysteine + 2,7-Dihydroxy-4'-methoxyisoflavanone [EC 2.1.1.212]. Catalysed by 2,7,4'-trihydroxyisoflavanone 4'-O-methyltransferase / isoflavone 4'-O-methyltransferase (HI4OMT, K13259).
  2,7-Dihydroxy-4'-methoxyisoflavanone => Formononetin. Reaction R07723: 2,7-Dihydroxy-4'-methoxyisoflavanone <=> Formononetin + H2O [EC 4.2.1.105]. Catalysed by 2-hydroxyisoflavanone dehydratase (HIDH, K13258).
  Naringenin => Apigenin. Reaction R02445: Naringenin + 2-Oxoglutarate + Oxygen <=> Apigenin + Succinate + CO2 + H2O [EC 1.14.20.5]. Catalysed by flavone synthase I (FNSI, K13077).
  Naringenin => Apigenin. Reaction R12278: Naringenin + [Reduced NADPH---hemoprotein reductase] + Oxygen <=> Apigenin + [Oxidized NADPH---hemoprotein reductase] + 2 H2O [EC 1.14.19.76]. Catalysed by flavone synthase II (CYP93B2_16, K23179); flavone synthase II (CYP93G1, K23180).
  Genistein => Biochanin A. Reaction R02931: S-Adenosyl-L-methionine + Genistein <=> S-Adenosyl-L-homocysteine + Biochanin A [EC 2.1.1.46, 2.1.1.212]. Catalysed by 2,7,4'-trihydroxyisoflavanone 4'-O-methyltransferase / isoflavone 4'-O-methyltransferase (HI4OMT, K13259).
  Biochanin A => Dihydrobiochanin A. Reaction R02954: Dihydrobiochanin A + NADP+ <=> Biochanin A + NADPH + H+ [EC 1.3.1.46]. Enzyme: biochanin-A reductase.
  Biochanin A => 2'-Hydroxybiochanin A. Reaction R06561: Biochanin A + [Reduced NADPH---hemoprotein reductase] + Oxygen <=> 2'-Hydroxybiochanin A + [Oxidized NADPH---hemoprotein reductase] + H2O [EC 1.14.14.90]. Catalysed by isoflavone/4'-methoxyisoflavone 2'-hydroxylase (CYP81E, K13260).
  Biochanin A => Biochanin A-beta-D-glucoside. Reaction R06795: Biochanin A + UDP-glucose <=> Biochanin A-beta-D-glucoside + UDP [EC 2.4.1.170]. Catalysed by isoflavone 7-O-glucosyltransferase (IF7GT, K13263).
  Biochanin A-beta-D-glucoside => Biochanin A 7-O-(6-O-malonyl-beta-D-glucoside). Reaction R06796: Biochanin A-beta-D-glucoside + Malonyl-CoA <=> Biochanin A 7-O-(6-O-malonyl-beta-D-glucoside) + CoA [EC 2.3.1.115]. Catalysed by isoflavone 7-O-glucoside-6''-O-malonyltransferase (IF7MAT, K13264).
  Biochanin A => Pratensein. Reaction R07776: Biochanin A + [Reduced NADPH---hemoprotein reductase] + Oxygen <=> Pratensein + [Oxidized NADPH---hemoprotein reductase] + H2O [EC 1.14.14.88]. Catalysed by isoflavone 3'-hydroxylase (CYP81E9, K22932).
  Pratensein => 5-Hydroxypseudobaptigenin. Reaction R09602: Pratensein + [Reduced NADPH---hemoprotein reductase] + Oxygen <=> 5-Hydroxypseudobaptigenin + [Oxidized NADPH---hemoprotein reductase] + 2 H2O [EC 1.14.19.63, 1.14.21.8]. Enzyme: 1.14.21.9 Transferred to.
  Genistein => Genistin. Reaction R02932: UDP-glucose + Genistein <=> UDP + Genistin [EC 2.4.1.170]. Catalysed by isoflavone 7-O-glucosyltransferase (IF7GT, K13263).
  Genistin => Malonylgenistin. Reaction R07757: Genistin + Malonyl-CoA <=> Malonylgenistin + CoA [EC 2.3.1.115]. Catalysed by isoflavone 7-O-glucoside-6''-O-malonyltransferase (IF7MAT, K13264).
  Genistein => 2'-Hydroxygenistein. Reaction R06607: Genistein + [Reduced NADPH---hemoprotein reductase] + Oxygen <=> 2'-Hydroxygenistein + [Oxidized NADPH---hemoprotein reductase] + H2O [EC 1.14.14.90]. Catalysed by isoflavone/4'-methoxyisoflavone 2'-hydroxylase (CYP81E, K13260).
  Genistein => Prunetin. Reaction R06794: Genistein + S-Adenosyl-L-methionine <=> Prunetin + S-Adenosyl-L-homocysteine [EC 2.1.1.150]. Catalysed by isoflavone-7-O-methyltransferase (K13262).

Name of this pathway: Isoflavonoid biosynthesis
KEGG reference pathway map00943
Class: Metabolism > Biosynthesis of other secondary metabolites

Isoflavonoids are biologically active compounds, such as phytoestrogens, produced by pea family plants. While flavonoids (in the narrow sense) have the 2-phenylchromen-4-one backbone, isoflavonoids have the 3-phenylchromen-4-one backbone with no hydroxyl group substitution at position 2. Isoflavonoids are derived from the flavonoid biosynthesis pathway via liquiritigenin or naringenin.

Modules
  Isoflavone biosynthesis, liquiritigenin/naringenin => daidzein/genistein (M00941)
  Pterocarpan biosynthesis, daidzein => medicarpin (M00942)

Related pathways
  Flavonoid biosynthesis (map00941)

Cross-references
  GO: 0009717

References
  Latunde-Dada AO et al. Flavonoid 6-hydroxylase from soybean (Glycine max L.), a novel plant P-450 monooxygenase. J Biol Chem 276:1688-95 (2001) doi:10.1074/jbc.M006277200
  Baggett BR et al. Profiling isoflavonoids found in legume root extracts using capillary electrophoresis.
  Akashi T et al. Identification of cDNAs encoding pterocarpan reductase involved in isoflavan phytoalexin biosynthesis in Lotus japonicus by EST mining. FEBS Lett 580:5666-70 (2006) doi:10.1016/j.febslet.2006.09.016
  Liu CJ et al. Regiospecific hydroxylation of isoflavones by cytochrome p450 81E enzymes from Medicago truncatula. Plant J 36:471-84 (2003) doi:10.1046/j.1365-313X.2003.01893.x
  Dhaubhadel S et al. Isoflavonoid biosynthesis and accumulation in developing soybean seeds. Plant Mol Biol 53:733-43 (2003) doi:10.1023/B:PLAN.0000023666.30358.ae
  Shimada N et al. Induction of isoflavonoid pathway in the model legume Lotus japonicus: molecular characterization of enzymes involved in phytoalexin biosynthesis. Plant Sci 160:37-47 (2000) doi:10.1016/S0168-9452(00)00355-1
  Preisig CL et al. Biosynthesis of the Phytoalexin Pisatin : Isoflavone Reduction and Further Metabolism of the Product Sophorol by Extracts of Pisum sativum. Plant Physiol 94:1444-8 (1990) doi:10.1104/pp.94.3.1444
  Shimada N et al. Genome-wide analyses of the structural gene families involved in the legume-specific 5-deoxyisoflavonoid biosynthesis of Lotus japonicus. DNA Res 14:25-36 (2007) doi:10.1093/dnares/dsm004
  Lozovaya VV et al. Modification of phenolic metabolism in soybean hairy roots through down regulation of chalcone synthase or isoflavone synthase. Planta 225:665-79 (2007) doi:10.1007/s00425-006-0368-z
  Sawada Y et al. Key amino acid residues required for aryl migration catalysed by the cytochrome P450 2-hydroxyisoflavanone synthase. Plant J 31:555-64 (2002) doi:10.1046/j.1365-313X.2002.01378.x
  Deavours BE and Dixon RA. Metabolic engineering of isoflavonoid biosynthesis in alfalfa. Plant Physiol 138:2245-59 (2005) doi:10.1104/pp.105.062539
  Hinderer W et al. Microsomal isoflavone 2'- and 3'-hydroxylases from chickpea (Cicer arietinum L.) cell suspensions induced for pterocarpan phytoalexin formation. FEBS Lett 214:101-106 (1987) doi:10.1016/0014-5793(87)80021-2
  Aoki T et al. Flavonoids of leguminous plants: structure, biological activity, and biosynthesis. J Plant Res 113:475-488 (2000) doi:10.1007/PL00013958
  Barz W and Mackenbrock U. Constitutive and elicitation induced metabolism of isoflavones and pterocarpans in chickpea (Cicer arietinum) cell suspension cultures. Plant Cell Tissue Organ Cult 38:199-211 (1994) doi:10.1007/BF00033878
  Fischer D et al. Purification and characterization of pterocarpan synthase from elicitor-challenged soybean cell cultures. Phytochemistry 29:2879-2882 (1990) doi:10.1016/0031-9422(90)87096-D
  Ayabe S and Akashi T. Cytochrome P450s in flavonoid metabolism. Phytochem Rev 5:271-282 (2006) doi:10.1007/s11101-006-9007-3
  Daniel S et al. Elicitor-induced metabolic changes in cell cultures of chickpea (Cicer arietinum L.) cultivars resistant and susceptible to Ascochyta rabiei : I. Investigations of enzyme activities involved in isoflavone and pterocarpan phytoalexin biosynthesis. Planta 182:270-8 (1990) doi:10.1007/BF00197121
  PubMed ids linked to this entry: 11027686, 11164575, 12179983, 12207646, 14617078, 15082922, 16006598, 16667851, 16924535, 16996502, 17452423, 24197106
